SNORD116-29 (Homo sapiens): relations recorded in Comparative Toxicogenomics Database

SNORD116-29 is affected by benzo[a]pyrene [PMID 27901495]; sodium arsenite [PMID 22714537].